Pathway: selenocysteinyl-tRNA(Sec) biosynthesis
Organism: Methanosarcina mazei (strain ATCC BAA-159 / DSM 3647 / Goe1 / Go1 / JCM 11833 / OCM 88) (Methanosarcina frisia)

Class: Aminoacyl-tRNA biosynthesis

Sub-pathway: L-seryl-tRNA(Sec) from L-serine and tRNA(Sec)
Step 1 of 1: Serine--tRNA ligase, gene serS (MM_0865), UniProt Q8PYJ6, EC 6.1.1.11
  tRNA(Ser) + L-serine + ATP = L-seryl-tRNA(Ser) + AMP + diphosphate + H(+) [RHEA:12292]
  tRNA(Sec) + L-serine + ATP = L-seryl-tRNA(Sec) + AMP + diphosphate + H(+) [RHEA:42580]
  Location: Cytoplasm
  Function: Catalyzes the attachment of serine to tRNA(Ser). Is also able to aminoacylate tRNA(Sec) with serine, to form the misacylated tRNA L-seryl-tRNA(Sec), which will be further converted into selenocysteinyl-tRNA(Sec).
  Evidence for the pathway: by sequence model
